Exchange and demand reactions in Homo sapiens
Subsystem of Swainston2016 - Reconstruction of human metabolic network (Recon 2.2) (BioModels MODEL1603150001), a genome-scale metabolic model of Homo sapiens. It holds 5 reactions.

Boundary reactions, extracellular space, both ways: fumarate(2-); 5'-xanthylate(2-); dCMP(2-); hexanoate.

Boundary reactions, cytoplasm, enters the system: other component of biomass.